SBML model, repository IlyaLab/LogicModelMerger: Palma2021_phe


Species
- v_Apoptosis: symbol Apoptosis; levels 0-1
- v_Differentiation: symbol Differentiation; levels 0-1
- v_Proliferation: symbol Proliferation; levels 0-1
- akt: symbol AKT1; levels 0-1
- arf: symbol CDKN2A; levels 0-1
- bcl2: symbol BCL2; levels 0-1
- ccnd1: symbol CCND1; levels 0-1
- cebpa: symbol CEBPA; levels 0-1
- dnmt3a: symbol DNMT3A; levels 0-1
- erk: symbol MAPK1; levels 0-1
- etv6: symbol ETV6; levels 0-1
- fbxw7: symbol FBXW7; levels 0-1
- flt3: symbol FLT3; levels 0-1
- gsk3b: symbol GSK3B; levels 0-1
- hoxa9: symbol HOXA9; levels 0-1
- meis1: symbol MEIS1; levels 0-1
- myc: symbol MYC; levels 0-1
- npm1: symbol NPM1; levels 0-1
- sox4: symbol SOX4; levels 0-1
- stat5a: symbol STAT5A; levels 0-1
- tp53: symbol TP53; levels 0-1

Logical rules
- v_Apoptosis: level 1 if BCL2 = 0 and TP53 = 1; otherwise 0
   inputs: bcl2 (inhibits), tp53 (activates)
- v_Differentiation: level 1 if CEBPA = 0 and ETV6 = 1 and MEIS1 = 0 or CEBPA = 1 and MEIS1 = 0; otherwise 0
   inputs: cebpa (activates), etv6 (activates), meis1 (inhibits)
- v_Proliferation: level 1 if CCND1 = 0 and MEIS1 = 0 and MYC = 0 and SOX4 = 0 and STAT5A = 1 or CCND1 = 0 and MEIS1 = 0 and MYC = 0 and SOX4 = 1 or CCND1 = 0 and MEIS1 = 0 and MYC = 1 or CCND1 = 0 and MEIS1 = 1 or CCND1 = 1; otherwise 0
   inputs: ccnd1 (activates), meis1 (activates), myc (activates), sox4 (activates), stat5a (activates)
- akt: level 1 if FLT3 = 1; otherwise 0
   inputs: flt3 (activates)
- arf: level 1 if NPM1 = 1; otherwise 0
   inputs: npm1 (activates)
- bcl2: level 1 if MAPK1 = 1 and TP53 = 0; otherwise 0
   inputs: erk (activates), tp53 (inhibits)
- ccnd1: level 1 if DNMT3A = 0 and GSK3B = 0; otherwise 0
   inputs: dnmt3a (inhibits), gsk3b (inhibits)
- cebpa: level 1 if FLT3 = 0; otherwise 0
   inputs: flt3 (inhibits)
- dnmt3a: otherwise 0
- erk: level 1 if FLT3 = 1; otherwise 0
   inputs: flt3 (activates)
- etv6: level 1 if MAPK1 = 0; otherwise 0
   inputs: erk (inhibits)
- fbxw7: level 1 if NPM1 = 1; otherwise 0
   inputs: npm1 (activates)
- flt3: otherwise 0
- gsk3b: level 1 if AKT1 = 0; otherwise 0
   inputs: akt (inhibits)
- hoxa9: level 1 if NPM1 = 0; otherwise 0
   inputs: npm1 (inhibits)
- meis1: level 1 if DNMT3A = 0 or DNMT3A = 1 and HOXA9 = 1; otherwise 0
   inputs: dnmt3a (inhibits), hoxa9 (activates)
- myc: level 1 if MAPK1 = 1 and FBXW7 = 0 or MAPK1 = 1 and FBXW7 = 1 and GSK3B = 0; otherwise 0
   inputs: erk (activates), fbxw7 (inhibits), gsk3b (inhibits)
- npm1: otherwise 0
- sox4: level 1 if CEBPA = 0; otherwise 0
   inputs: cebpa (inhibits)
- stat5a: level 1 if FLT3 = 1; otherwise 0
   inputs: flt3 (activates)
- tp53: level 1 if CDKN2A = 1; otherwise 0
   inputs: arf (activates)